Dihydro-beta-Erythroidine
Danio rerio, Comparative Toxicogenomics Database, MeSH D004079

Interactions in context:
- [Dihydro-beta-Erythroidine binds to and results in decreased activity of [CHRNA4 protein binds to CHRNB2 protein]] which results in decreased susceptibility to Nicotine (PMID 18671990)
